# NRP1+PLXNA2
Organism: Homo sapiens

Ligands in cell-cell communication lists:
SEMA3A (Semaphorin-3A): listed by CellChatDB (via LIANA), CellChatDB v2, CellPhoneDB (via LIANA), CellPhoneDB v5, Cellinker (via LIANA), ICELLNET (via LIANA), ICELLNET v2, LIANA consensus, OmniPath ligrecextra; SEMA3 signalling; secreted signaling; Signaling by Semaphorin; ligand-receptor; Semaphorin; PMID 27533782, 22325954, 23104057, 10934324
SEMA4A (Semaphorin-4A): listed by CellChatDB (via LIANA), CellChatDB v2, Cellinker (via LIANA), LIANA consensus; SEMA4 signalling; cell-cell contact; PMID 27533782
SEMA3B (Semaphorin-3B): listed by CellChatDB (via LIANA), CellChatDB v2, LIANA consensus; SEMA3 signalling; secreted signaling; PMID 27533782
SEMA3C (Semaphorin-3C): listed by CellChatDB (via LIANA), CellChatDB v2, LIANA consensus; SEMA3 signalling; secreted signaling; PMID 27533782
SEMA3D (Semaphorin-3D): listed by CellChatDB (via LIANA), CellChatDB v2, LIANA consensus; SEMA3 signalling; secreted signaling; PMID 27533782
SEMA6A (Semaphorin-6A): listed by CellPhoneDB v5, ICELLNET v2, OmniPath ligrecextra; Signaling by Semaphorin; ligand-receptor; Semaphorin; PMID 25335892